orsellinic acid biosynthetic gene cluster from Taiwanofungus camphoratus (MIBiG BGC0002595)

Organism: Taiwanofungus camphoratus (NCBI taxon 2696576)
Biosynthetic class: PKS
Locus: JNBV01000031.1, positions 64805-71593. Evidence linking the locus to the compound: Knock-out studies
Annotation: completeness unknown, quality questionable, entry retired (Missing gene annotations).

Compounds
orsellinic acid: SMILES CC1=CC(=CC(=C1C(=O)O)O)O; database ids npatlas:NPA024876

References: PMID 28255687, doi:10.1007/s00253-017-8196-6